Organism: Homo sapiens

Regulation collected from pathway and interaction resources:
- Binding partners, no direction known: CALCOCO1 [HuRI, IntAct; PMID 25416956, 32296183]; CCDC102B [HuRI, IntAct; PMID 25416956, 32296183]; CEP43 [HINT, HuRI, IntAct; PMID 26638075, 33961781, 25416956, 32296183]; GNL3 [HuRI, IntAct; PMID 32296183]; KXD1 [HPRD, HuRI, IntAct; PMID 16189514, 25416956, 32296183]; PIK3R3 [HuRI, IntAct; PMID 25814554, 32296183]; RABL2A [HINT, HuRI, IntAct; PMID 33961781, 25416956, 32296183]; RABL2B [HINT, HPRD, HuRI; PMID 28625565, 33961781, 16189514]; VCP [HuRI, IntAct; PMID 25416956, 32296183]; ZBTB14 [HuRI, IntAct; PMID 25416956, 32296183]

Intercellular roles and location: intracellular

Target: CEP19
Identifier: Q96LK0
Protein name: Centrosomal protein of 19 kDa